ModelSEED biochemistry: EC 2.3.3

58 reactions.

H2O + Acetyl-CoA + 4-methylthio 2-oxobutyrate <=> CoA + H+ + 2-(2'-Methylthio)ethylmalate
  acetyl-CoA:4-methylthio-2-oxobutanoate C-acetyltransferase (thioester-hydrolysing, carboxymethyl-forming), rxn14004; EC 2.3.3.-; dG'0 -8.1 +/- 0.4 kcal/mol (eQuilibrator); KEGG R08619; MetaCyc RXN-2202; Rhea 25601, 25602, 25603, 25604; also called acetyl-CoA:4-methylthio-2-oxobutanoate C-acetyltransferase(thioester-hydrolysing, carboxymethyl-forming)
H2O + Acetyl-CoA + 9-Methylthio-2-nonanoic acid <=> CoA + H+ + 2-(7'-Methylthio)heptylmalate
  acetyl-CoA:9-methylthio-2-oxononanoate C-acetyltransferase (thioester-hydrolysing, carboxymethyl-forming), rxn14102; EC 2.3.3.-; dG'0 -8.1 +/- 0.4 kcal/mol (eQuilibrator); KEGG R08644; MetaCyc RXNQT-4175; also called acetyl-CoA:9-methylthio-2-oxononanoate C-acetyltransferase(thioester-hydrolysing, carboxymethyl-forming)
H2O + Acetyl-CoA + 2-Oxo-5-methylthiopentanoic acid <=> CoA + H+ + 2-(3'-Methylthio)propylmalate
  acetyl-CoA:5-methylthio-2-oxopentanoate C-acetyltransferase (thioester-hydrolysing, carboxymethyl-forming), rxn14183; EC 2.3.3.-, 2.3.3.17; dG'0 -8.1 +/- 0.4 kcal/mol (eQuilibrator); KEGG R08623; MetaCyc RXNQT-4163; Rhea 25605, 25606, 25607, 25608; also called acetyl-CoA:5-methylthio-2-oxopentanoate C-acetyltransferase(thioester-hydrolysing, carboxymethyl-forming)
H2O + Acetyl-CoA + 2-Oxo-7-methylthioheptanoic acid <=> CoA + H+ + 2-(5'-Methylthio)pentylmalate
  acetyl-CoA:7-methylthio-2-oxoheptanoate C-acetyltransferase (thioester-hydrolysing, carboxymethyl-forming), rxn14205; EC 2.3.3.-; dG'0 -8.1 +/- 0.4 kcal/mol (eQuilibrator); KEGG R08631; MetaCyc RXNQT-4169; also called acetyl-CoA:7-methylthio-2-oxoheptanoate C-acetyltransferase(thioester-hydrolysing, carboxymethyl-forming)
H2O + Acetyl-CoA + 2-Oxo-6-methylthiohexanoic acid <=> CoA + H+ + 2-(4'-Methylthio)butylmalate
  acetyl-CoA:6-methylthio-2-oxohexanoate C-acetyltransferase (thioester-hydrolysing, carboxymethyl-forming), rxn14308; EC 2.3.3.-; dG'0 -8.1 +/- 0.4 kcal/mol (eQuilibrator); KEGG R08627; MetaCyc RXNQT-4166; also called acetyl-CoA:6-methylthio-2-oxohexanoate C-acetyltransferase(thioester-hydrolysing, carboxymethyl-forming)
H2O + Acetyl-CoA + 8-Methylthio-2-octanoic acid <=> CoA + H+ + 2-(6'-Methylthio)hexylmalate
  acetyl-CoA:8-methylthio-2-oxooctanoate C-acetyltransferase (thioester-hydrolysing, carboxymethyl-forming), rxn14347; EC 2.3.3.-; dG'0 -8.1 +/- 0.4 kcal/mol (eQuilibrator); KEGG R08640; MetaCyc RXNQT-4172; also called acetyl-CoA:8-methylthio-2-oxooctanoate C-acetyltransferase(thioester-hydrolysing, carboxymethyl-forming)
H2O + Acetyl-CoA + 2-Oxo acid <=> CoA + H+ + 2-Alkylmalic acid
  acetyl-CoA:2-oxo-acid C-acetyltransferase (thioester-hydrolysing, carboxymethyl-forming), rxn14351; EC 2.3.3.-; KEGG R08680; also called acetyl-CoA:2-oxo-acid C-acetyltransferase (thioester-hydrolysing,carboxymethyl-forming)
H2O + Acetyl-CoA + 4-methylthio 2-oxobutyrate <=> CoA + H+ + 2-(2'-Methylthio)ethylmalate
  RXN-2202.d, rxn23779; EC 2.3.3.-; dG'0 -8.1 +/- 0.4 kcal/mol (eQuilibrator); KEGG R08619; MetaCyc RXN-2202; Rhea 25601, 25602, 25603, 25604; also called acetyl-CoA:4-methylthio-2-oxobutanoate C-acetyltransferase (thioester-hydrolysing, carboxymethyl-forming); acetyl-CoA:4-methylthio-2-oxobutanoate C-acetyltransferase(thioester-hydrolysing, carboxymethyl-forming); obsolete duplicate of rxn14004
H2O + Acetyl-CoA + 2-Oxo-5-methylthiopentanoic acid <=> CoA + H+ + 2-(3'-Methylthio)propylmalate
  RXNQT-4163.d, rxn27013; EC 2.3.3.-, 2.3.3.17; dG'0 -8.1 +/- 0.4 kcal/mol (eQuilibrator); KEGG R08623; MetaCyc RXNQT-4163; Rhea 25605, 25606, 25607, 25608; also called acetyl-CoA:5-methylthio-2-oxopentanoate C-acetyltransferase (thioester-hydrolysing, carboxymethyl-forming); acetyl-CoA:5-methylthio-2-oxopentanoate C-acetyltransferase(thioester-hydrolysing, carboxymethyl-forming); obsolete duplicate of rxn14183
H2O + Acetyl-CoA + 2-Oxo-6-methylthiohexanoic acid <=> CoA + H+ + 2-(4'-Methylthio)butylmalate
  RXNQT-4166.d, rxn28908; EC 2.3.3.-; dG'0 -8.1 +/- 0.4 kcal/mol (eQuilibrator); KEGG R08627; MetaCyc RXNQT-4166; also called acetyl-CoA:6-methylthio-2-oxohexanoate C-acetyltransferase (thioester-hydrolysing, carboxymethyl-forming); acetyl-CoA:6-methylthio-2-oxohexanoate C-acetyltransferase(thioester-hydrolysing, carboxymethyl-forming); obsolete duplicate of rxn14308
H2O + Acetyl-CoA + 2-Oxo-7-methylthioheptanoic acid <=> CoA + H+ + 2-(5'-Methylthio)pentylmalate
  RXNQT-4169.d, rxn28909; EC 2.3.3.-; dG'0 -8.1 +/- 0.4 kcal/mol (eQuilibrator); KEGG R08631; MetaCyc RXNQT-4169; also called acetyl-CoA:7-methylthio-2-oxoheptanoate C-acetyltransferase (thioester-hydrolysing, carboxymethyl-forming); acetyl-CoA:7-methylthio-2-oxoheptanoate C-acetyltransferase(thioester-hydrolysing, carboxymethyl-forming); obsolete duplicate of rxn14205
H2O + Acetyl-CoA + 8-Methylthio-2-octanoic acid <=> CoA + H+ + 2-(6'-Methylthio)hexylmalate
  RXNQT-4172.d, rxn28910; EC 2.3.3.-; dG'0 -8.1 +/- 0.4 kcal/mol (eQuilibrator); KEGG R08640; MetaCyc RXNQT-4172; also called acetyl-CoA:8-methylthio-2-oxooctanoate C-acetyltransferase (thioester-hydrolysing, carboxymethyl-forming); acetyl-CoA:8-methylthio-2-oxooctanoate C-acetyltransferase(thioester-hydrolysing, carboxymethyl-forming); obsolete duplicate of rxn14347
H2O + Acetyl-CoA + 9-Methylthio-2-nonanoic acid <=> CoA + H+ + 2-(7'-Methylthio)heptylmalate
  RXNQT-4175.d, rxn28911; EC 2.3.3.-; dG'0 -8.1 +/- 0.4 kcal/mol (eQuilibrator); KEGG R08644; MetaCyc RXNQT-4175; also called acetyl-CoA:9-methylthio-2-oxononanoate C-acetyltransferase (thioester-hydrolysing, carboxymethyl-forming); acetyl-CoA:9-methylthio-2-oxononanoate C-acetyltransferase(thioester-hydrolysing, carboxymethyl-forming); obsolete duplicate of rxn14102
CoA + H+ + Citrate <=> H2O + Acetyl-CoA + Oxaloacetate
  acetyl-CoA:oxaloacetate C-acetyltransferase (thioester-hydrolysing), rxn00256; EC 2.3.3.1, 2.3.3.16, 2.3.3.3, 4.1.3.7; dG'0 8.6 +/- 0.5 kcal/mol (openTECR); KEGG R00351; MetaCyc CITRATE-RE-SYNTHASE-RXN, CITSYN-RXN, RXN-14905; BiGG CIT1, CIT2, CIT3, CS, CSm, CSp; Rhea 16845, 16846, 16847, 16848; also called (R)-citric synthase; Citrate (si)-synthase; Citrate condensing enzyme; Citrate oxaloacetate-lyase ((pro-3S)-CH2COO- -> acetyl-CoA)
H2O + Acetyl-CoA + Oxaloacetate <=> CoA + H+ + Citrate
  citrate condensing enzyme, rxn19316; EC 2.3.3.1, 2.3.3.16, 2.3.3.3, 4.1.3.7; dG'0 -8.6 +/- 0.5 kcal/mol (openTECR); KEGG R00351; MetaCyc CITRATE-RE-SYNTHASE-RXN, CITSYN-RXN, RXN-14905; BiGG CIT1, CIT2, CIT3, CS, CSm, CSp; Rhea 16845, 16846, 16847, 16848; also called (R)-citric synthase; Citrate (si)-synthase; Citrate oxaloacetate-lyase ((pro-3S)-CH2COO- -> acetyl-CoA); Citrate synthase; obsolete duplicate of rxn00256, rxn27765, rxn32388, rxn34204
H2O + Acetyl-CoA + Oxaloacetate <=> CoA + H+ + Citrate
  citric-condensing enzyme, rxn27765; EC 2.3.3.1, 2.3.3.16, 2.3.3.3, 4.1.3.7; dG'0 -8.6 +/- 0.5 kcal/mol (openTECR); KEGG R00351; MetaCyc CITRATE-RE-SYNTHASE-RXN, CITSYN-RXN, RXN-14905; BiGG CIT1, CIT2, CIT3, CS, CSm, CSp; Rhea 16845, 16846, 16847, 16848; also called (R)-citric synthase; Citrate (si)-synthase; Citrate condensing enzyme; Citrate oxaloacetate-lyase ((pro-3S)-CH2COO- -> acetyl-CoA); obsolete duplicate of rxn00256, rxn19316, rxn32388, rxn34204
Acetyl-CoA + Oxaloacetate => CoA + Citrate
  CITSYN-RXN, rxn30631; EC 2.3.3.1; dG'0 -42.6 +/- 1.5 kcal/mol (dGPredictor); also called Citrate Synthase; not balanced as written (MI:H:1/O:1|CI:-1)
H2O + Acetyl-CoA + Oxaloacetate <=> CoA + H+ + Citrate
  Citrate (si)-synthase, rxn32388; EC 2.3.3.1, 2.3.3.16, 2.3.3.3, 4.1.3.7; dG'0 -8.6 +/- 0.5 kcal/mol (openTECR); KEGG R00351; MetaCyc CITRATE-RE-SYNTHASE-RXN, CITSYN-RXN, RXN-14905; BiGG CIT1, CIT2, CIT3, CS, CSm, CSp; Rhea 16845, 16846, 16847, 16848; also called (R)-citric synthase; Citrate condensing enzyme; Citrate oxaloacetate-lyase ((pro-3S)-CH2COO- -> acetyl-CoA); Citrate synthase; obsolete duplicate of rxn00256, rxn19316, rxn27765, rxn34204
Acetyl-CoA + Oxaloacetate => CoA + Citrate
  Citrate Synthase, rxn33853; EC 2.3.3.1; dG'0 -42.6 +/- 1.5 kcal/mol (dGPredictor); also called CITSYN-RXN; not balanced as written (MI:H:1/O:1|CI:-1); obsolete duplicate of rxn30631
H2O + Acetyl-CoA + Oxaloacetate <=> CoA + H+ + Citrate
  citrate synthase, rxn34204; EC 2.3.3.1, 2.3.3.16, 2.3.3.3, 4.1.3.7; dG'0 -8.6 +/- 0.5 kcal/mol (openTECR); KEGG R00351; MetaCyc CITRATE-RE-SYNTHASE-RXN, CITSYN-RXN, RXN-14905; BiGG CIT1, CIT2, CIT3, CS, CSm, CSp; Rhea 16845, 16846, 16847, 16848; also called (R)-citric synthase; Citrate (si)-synthase; Citrate condensing enzyme; Citrate oxaloacetate-lyase ((pro-3S)-CH2COO- -> acetyl-CoA); obsolete duplicate of rxn00256, rxn19316, rxn27765, rxn32388
CoA + H+ + (2S,3S)-2-Hydroxytridecane-1,2,3-tricarboxylate <=> H2O + Oxaloacetate + Lauroyl-CoA
  (2S,3S)-2-Hydroxytridecane-1,2,3-tricarboxylate oxaloacetate-lyase (CoA-acylating), rxn02652; EC 2.3.3.2; dG'0 8.9 +/- 0.7 kcal/mol (eQuilibrator); KEGG R03735; MetaCyc DECYLCITRATE-SYNTHASE-RXN; Rhea 16605, 16606, 16607, 16608; also called (2S,3S)-2-Hydroxytridecane-1,2,3-tricarboxylate oxaloacetate-lyase; (CoA-acylating); 2-decylcitrate synthase; decylcitrate synthase
CoA + H+ + (3S,4S)-3-Hydroxytetradecane-1,3,4-tricarboxylate <=> H2O + 2-Oxoglutarate + Lauroyl-CoA
  3-Hydroxytetradecane-1,3,4-tricarboxylate 2-oxoglutarate-lyase (CoA-acylating), rxn02721; EC 2.3.3.4; dG'0 9.3 +/- 0.8 kcal/mol (eQuilibrator); KEGG R03859; MetaCyc DECYLHOMOCITRATE-SYNTHASE-RXN; Rhea 10364, 10365, 10366, 10367; also called (CoA-acylating); 2-decylhomocitrate synthase; 3-Hydroxytetradecane-1,3,4-tricarboxylate 2-oxoglutarate-lyase; decylhomocitrate synthase
CoA + H+ + 2-Methylcitrate <=> H2O + Oxaloacetate + Propionyl-CoA
  propanoyl-CoA:oxaloacetate C-propanoyltransferase (thioester-hydrolysing, 1-carboxyethyl-forming), rxn00679; EC 2.3.3.5, 4.1.3.31; KEGG R00931; BiGG MCITS, MCITSm; also called 2-Methylcitrate oxaloacetate-lyase; 2-methylcitrate oxaloacetate-lyase; 2-methylcitrate synthase; propanoyl-CoA:oxaloacetate C-propanoyltransferase
H2O + Oxaloacetate + Propionyl-CoA <=> CoA + H+ + (2S,3S)-2-hydroxybutane-1,2,3-tricarboxylate
  2-methylcitrate synthase, rxn17392; EC 2.3.3.5; MetaCyc 2-METHYLCITRATE-SYNTHASE-RXN; Rhea 23780, 23781, 23782, 23783; also called 2-methylcitrate oxaloacetate-lyase; MCS; methylcitrate synthase; methylcitrate synthetase
H2O + Oxaloacetate + Propionyl-CoA <=> CoA + H+ + 2-Methylcitrate
  2-methylcitrate synthase, rxn30407; EC 2.3.3.5, 4.1.3.31; KEGG R00931; BiGG MCITS, MCITSm; also called 2-Methylcitrate oxaloacetate-lyase; 2-methylcitrate oxaloacetate-lyase; propanoyl-CoA:oxaloacetate C-propanoyltransferase; propanoyl-CoA:oxaloacetate C-propanoyltransferase (thioester-hydrolysing, 1-carboxyethyl-forming); obsolete duplicate of rxn00679, rxn32736, rxn32738, rxn32739
H2O + Oxaloacetate + Propionyl-CoA <=> CoA + H+ + 2-Methylcitrate
  propanoyl-CoA:oxaloacetate C-propanoyltransferase, rxn32736; EC 2.3.3.5, 4.1.3.31; KEGG R00931; BiGG MCITS, MCITSm; also called 2-Methylcitrate oxaloacetate-lyase; 2-methylcitrate oxaloacetate-lyase; 2-methylcitrate synthase; propanoyl-CoA:oxaloacetate C-propanoyltransferase (thioester-hydrolysing, 1-carboxyethyl-forming); obsolete duplicate of rxn00679, rxn30407, rxn32738, rxn32739
H2O + Oxaloacetate + Propionyl-CoA <=> CoA + H+ + 2-Methylcitrate
  propanoyl-CoA:oxaloacetate C-propanoyltransferase, rxn32738; EC 2.3.3.5, 4.1.3.31; KEGG R00931; BiGG MCITS, MCITSm; also called 2-Methylcitrate oxaloacetate-lyase; 2-methylcitrate oxaloacetate-lyase; 2-methylcitrate synthase; propanoyl-CoA:oxaloacetate C-propanoyltransferase (thioester-hydrolysing, 1-carboxyethyl-forming); obsolete duplicate of rxn00679, rxn30407, rxn32736, rxn32739
H2O + Oxaloacetate + Propionyl-CoA <=> CoA + H+ + 2-Methylcitrate
  propanoyl-CoA:oxaloacetate C-propanoyltransferase, rxn32739; EC 2.3.3.5, 4.1.3.31; KEGG R00931; BiGG MCITS, MCITSm; also called 2-Methylcitrate oxaloacetate-lyase; 2-methylcitrate oxaloacetate-lyase; 2-methylcitrate synthase; propanoyl-CoA:oxaloacetate C-propanoyltransferase (thioester-hydrolysing, 1-carboxyethyl-forming); obsolete duplicate of rxn00679, rxn30407, rxn32736, rxn32738
CoA + H+ + (R)-2-Ethylmalate <=> H2O + Acetyl-CoA + 2-Oxobutyrate
  acetyl-CoA:2-oxobutanoate C-acetyltransferase (thioester-hydrolysing, carboxymethyl-forming), rxn00739; EC 2.3.3.6; KEGG R00998; MetaCyc 2-ETHYLMALATE-SYNTHASE-RXN; Rhea 23040, 23041, 23042, 23043; also called (R)-2-Ethylmalate 2-oxobutanoyl-lyase (CoA-acylating); (R)-2-ethylmalate 2-oxobutanoyl-lyase (CoA-acetylating); (R)-2-ethylmalate 2-oxobutanoyl-lyase (CoA-acylating); 2-ethylmalate synthase
CoA + H+ + 3-Ethylmalate <=> H2O + Glyoxalate + Butyryl-CoA
  butanoyl-CoA:glyoxylate C-butanoyltransferase (thioester-hydrolysing, 1-carboxypropyl-forming), rxn00876; EC 2.3.3.7; dG'0 9.5 +/- 0.6 kcal/mol (eQuilibrator); KEGG R01180; MetaCyc 3-ETHYLMALATE-SYNTHASE-RXN; Rhea 10500, 10501, 10502, 10503; also called 2-ethyl-3-hydroxybutanedioate synthase; 3-Ethylmalate glyoxylate-lyase (CoA-butanoylating); 3-ethylmalate glyoxylate-lyase (CoA-butanoylating); 3-ethylmalate synthase
ATP + CoA + Citrate <=> ADP + Phosphate + Acetyl-CoA + Oxaloacetate
  acetyl-CoA:oxaloacetate C-acetyltransferase [(pro-S)-carboxymethyl-forming, ADP-phosphorylating], rxn00257; EC 2.3.3.8; dG'0 -0.1 +/- 0.0 kcal/mol (openTECR); KEGG R00352; MetaCyc ATP-CITRATE-PRO-S--LYASE-RXN; Rhea 21160, 21161, 21162, 21163; also called (ATP-dephosphorylating); ADP-phosphorylating); ATP citrate (pro-S)-lyase; ATP citrate synthase
ATP + CoA + Citrate <=> ADP + Phosphate + Acetyl-CoA + Oxaloacetate
  ATP-citrate (pro-S-)-lyase, rxn33091; EC 2.3.3.8; dG'0 -0.1 +/- 0.0 kcal/mol (openTECR); KEGG R00352; MetaCyc ATP-CITRATE-PRO-S--LYASE-RXN; Rhea 21160, 21161, 21162, 21163; also called (ATP-dephosphorylating); ADP-phosphorylating); ATP citrate (pro-S)-lyase; ATP citrate synthase; obsolete duplicate of rxn00257, rxn33092
ATP + CoA + Citrate <=> ADP + Phosphate + Acetyl-CoA + Oxaloacetate
  ATP-citrate (pro-S-)-lyase, rxn33092; EC 2.3.3.8; dG'0 -0.1 +/- 0.0 kcal/mol (openTECR); KEGG R00352; MetaCyc ATP-CITRATE-PRO-S--LYASE-RXN; Rhea 21160, 21161, 21162, 21163; also called (ATP-dephosphorylating); ADP-phosphorylating); ATP citrate (pro-S)-lyase; ATP citrate synthase; obsolete duplicate of rxn00257, rxn33091
CoA + H+ + L-Malate <=> H2O + Acetyl-CoA + Glyoxalate
  acetyl-CoA:glyoxylate C-acetyltransferase (thioester-hydrolysing, carboxymethyl-forming), rxn00330; EC 2.3.3.9, 4.1.3.2; dG'0 8.1 +/- 0.5 kcal/mol (eQuilibrator); KEGG R00472; MetaCyc MALSYN-RXN; BiGG DAL7, MALS, MALSp, MLS1; Rhea 18181, 18182, 18183, 18184; also called L-Malate glyoxylate-lyase (CoA-acetylating); L-malate glyoxylate-lyase (CoA-acetylating); Malate Synthase; glyoxylate transacetase
H2O + Acetyl-CoA + Glyoxalate <=> CoA + H+ + L-Malate
  malate synthase, rxn20162; EC 2.3.3.9, 4.1.3.2; dG'0 -8.1 +/- 0.5 kcal/mol (eQuilibrator); KEGG R00472; MetaCyc MALSYN-RXN; BiGG DAL7, MALS, MALSp, MLS1; Rhea 18181, 18182, 18183, 18184; also called L-Malate glyoxylate-lyase (CoA-acetylating); L-malate glyoxylate-lyase (CoA-acetylating); acetyl-CoA:glyoxylate C-acetyltransferase (thioester-hydrolysing, carboxymethyl-forming); glyoxylate transacetase; obsolete duplicate of rxn00330, rxn33881, rxn34243, rxn34244
H2O + Acetyl-CoA + Glyoxalate <=> CoA + H+ + L-Malate
  Malate Synthase, rxn33881; EC 2.3.3.9, 4.1.3.2; dG'0 -8.1 +/- 0.5 kcal/mol (eQuilibrator); KEGG R00472; MetaCyc MALSYN-RXN; BiGG DAL7, MALS, MALSp, MLS1; Rhea 18181, 18182, 18183, 18184; also called L-Malate glyoxylate-lyase (CoA-acetylating); L-malate glyoxylate-lyase (CoA-acetylating); acetyl-CoA:glyoxylate C-acetyltransferase (thioester-hydrolysing, carboxymethyl-forming); glyoxylate transacetase; obsolete duplicate of rxn00330, rxn20162, rxn34243, rxn34244
H2O + Acetyl-CoA + Glyoxalate <=> CoA + H+ + L-Malate
  malate synthase, rxn34243; EC 2.3.3.9, 4.1.3.2; dG'0 -8.1 +/- 0.5 kcal/mol (eQuilibrator); KEGG R00472; MetaCyc MALSYN-RXN; BiGG DAL7, MALS, MALSp, MLS1; Rhea 18181, 18182, 18183, 18184; also called L-Malate glyoxylate-lyase (CoA-acetylating); L-malate glyoxylate-lyase (CoA-acetylating); acetyl-CoA:glyoxylate C-acetyltransferase (thioester-hydrolysing, carboxymethyl-forming); glyoxylate transacetase; obsolete duplicate of rxn00330, rxn20162, rxn33881, rxn34244
H2O + Acetyl-CoA + Glyoxalate <=> CoA + H+ + L-Malate
  malate synthase, rxn34244; EC 2.3.3.9, 4.1.3.2; dG'0 -8.1 +/- 0.5 kcal/mol (eQuilibrator); KEGG R00472; MetaCyc MALSYN-RXN; BiGG DAL7, MALS, MALSp, MLS1; Rhea 18181, 18182, 18183, 18184; also called L-Malate glyoxylate-lyase (CoA-acetylating); L-malate glyoxylate-lyase (CoA-acetylating); acetyl-CoA:glyoxylate C-acetyltransferase (thioester-hydrolysing, carboxymethyl-forming); glyoxylate transacetase; obsolete duplicate of rxn00330, rxn20162, rxn33881, rxn34243
H2O + Acetyl-CoA + Acetoacetyl-CoA => CoA + H+ + HMG-CoA
  acetyl-CoA:acetoacetyl-CoA C-acetyltransferase (thioester-hydrolysing, carboxymethyl-forming), rxn01454; EC 2.3.3.10, 4.1.3.5; dG'0 -6.2 +/- 0.6 kcal/mol (eQuilibrator); KEGG R01978; MetaCyc HYDROXYMETHYLGLUTARYL-COA-SYNTHASE-RXN; BiGG HMGCOAS, HMGCOASi, HMGCOASm, HMGS; Rhea 10188, 10189, 10190, 10191; also called (CoA-acetylating); (S)-3-Hydroxy-3-methylglutaryl-CoA acetoacetyl-CoA-lyase; (S)-3-hydroxy-3-methylglutaryl-CoA acetoacetyl-CoA-lyase (CoA-acetylating); 3-hydroxy-3-methylglutaryl CoA synthetase
H2O + Acetyl-CoA + Acetoacetyl-CoA => CoA + H+ + HMG-CoA
  Hydroxymethylglutaryl CoA synthase, mitochondrial, rxn30395; EC 2.3.3.10, 4.1.3.5; dG'0 -6.2 +/- 0.6 kcal/mol (eQuilibrator); KEGG R01978; MetaCyc HYDROXYMETHYLGLUTARYL-COA-SYNTHASE-RXN; BiGG HMGCOAS, HMGCOASi, HMGCOASm, HMGS; Rhea 10188, 10189, 10190, 10191; also called (CoA-acetylating); (S)-3-Hydroxy-3-methylglutaryl-CoA acetoacetyl-CoA-lyase; (S)-3-hydroxy-3-methylglutaryl-CoA acetoacetyl-CoA-lyase (CoA-acetylating); 3-hydroxy-3-methylglutaryl CoA synthetase; obsolete duplicate of rxn01454
CoA + H+ + 2-Hydroxyglutarate <=> H2O + Glyoxalate + Propionyl-CoA
  propanoyl-CoA:glyoxylate C-propanoyltransferase (thioester-hydrolysing, 2-carboxyethyl-forming), rxn00680; EC 2.3.3.11; KEGG R00932; Rhea 19185, 19186, 19187, 19188; also called 2-Hydroxyglutarate glyoxylate-lyase (CoA-propanoylating); 2-hydroxyglutarate glyoxylate-lyase (CoA-propanoylating)
H2O + Glyoxalate + Propionyl-CoA => CoA + H+ + (R)-2-Hydroxyglutarate
  propanoyl-CoA:glyoxylate C-propanoyltransferase (thioester-hydrolysing, 2-carboxyethyl-forming), rxn15092; EC 2.3.3.11; KEGG R00932; also called 2-hydroxyglutarate glyoxylate-lyase (CoA-propanoylating)
H2O + Glyoxalate + Propionyl-CoA => CoA + H+ + (S)-2-Hydroxyglutarate
  propanoyl-CoA:glyoxylate C-propanoyltransferase (thioester-hydrolysing, 2-carboxyethyl-forming), rxn15093; EC 2.3.3.11; KEGG R00932; also called 2-hydroxyglutarate glyoxylate-lyase (CoA-propanoylating)
H2O + Glyoxalate + Propionyl-CoA <=> CoA + H+ + 2-HYDROXYGLUTARIC_ACID
  2-hydroxyglutarate glyoxylate-lyase (CoA-propanoylating), rxn19907; EC 2.3.3.11; MetaCyc HYDGLUTSYN-RXN; also called 2-hydroxyglutarate synthase; 2-hydroxyglutaratic synthetase; 2-hydroxyglutaric synthetase; alpha-hydroxyglutarate synthase
CoA + H+ + 3-Propylmalate <=> H2O + Glyoxalate + Pentanoyl-CoA
  3-Propylmalate glyoxylate-lyase (CoA-pentanoylating), rxn02178; EC 2.3.3.12; dG'0 9.5 +/- 0.6 kcal/mol (eQuilibrator); KEGG R03040; MetaCyc 3-PROPYLMALATE-SYNTHASE-RXN; also called 3-(n-propyl)-malate synthase; 3-propylmalate synthase; beta-n-propylmalate synthase; n-propylmalate synthase
CoA + H+ + 2-Isopropylmalate <=> H2O + Acetyl-CoA + 3-Methyl-2-oxobutanoate
  acetyl-CoA:3-methyl-2-oxobutanoate C-acetyltransferase (thioester-hydrolysing, carboxymethyl-forming), rxn00902; EC 2.3.3.13, 4.1.3.12; dG'0 8.1 +/- 0.4 kcal/mol (eQuilibrator); KEGG R01213; MetaCyc 2-ISOPROPYLMALATESYN-RXN; BiGG IPPS, IPPSm, LEU4; Rhea 21524, 21525, 21526, 21527; also called (CoA-acetylating); 2-isopropylmalate synthase; 3-Carboxy-3-hydroxy-4-methylpentanoate 3-methyl-2-oxobutanoate-lyase; 3-Carboxy-3-hydroxy-4-methylpentanoate 3-methyl-2-oxobutanoate-lyase (CoA-acetylating)
H2O + Acetyl-CoA + 3-Methyl-2-oxobutanoate <=> CoA + H+ + 2-Isopropylmalate
  3-carboxy-3-hydroxy-4-methylpentanoate 3-methyl-2-oxobutanoate-lyase (CoA-acetylating), rxn27497; EC 2.3.3.13, 4.1.3.12; dG'0 -8.1 +/- 0.4 kcal/mol (eQuilibrator); KEGG R01213; MetaCyc 2-ISOPROPYLMALATESYN-RXN; BiGG IPPS, IPPSm, LEU4; Rhea 21524, 21525, 21526, 21527; also called (CoA-acetylating); 2-isopropylmalate synthase; 3-Carboxy-3-hydroxy-4-methylpentanoate 3-methyl-2-oxobutanoate-lyase; Alpha-IPM synthetase; obsolete duplicate of rxn00902, rxn30151
CoA + H+ + 2-Isopropylmalate <=> H2O + Acetyl-CoA + 3-Methyl-2-oxobutanoate
  2-isopropylmalate synthase, rxn30151; EC 2.3.3.13, 4.1.3.12; dG'0 8.1 +/- 0.4 kcal/mol (eQuilibrator); KEGG R01213; MetaCyc 2-ISOPROPYLMALATESYN-RXN; BiGG IPPS, IPPSm, LEU4; Rhea 21524, 21525, 21526, 21527; also called (CoA-acetylating); 3-Carboxy-3-hydroxy-4-methylpentanoate 3-methyl-2-oxobutanoate-lyase; 3-Carboxy-3-hydroxy-4-methylpentanoate 3-methyl-2-oxobutanoate-lyase (CoA-acetylating); 3-carboxy-3-hydroxy-4-methylpentanoate 3-methyl-2-oxobutanoate-lyase (CoA-acetylating); obsolete duplicate of rxn00902, rxn27497
CoA + H+ + Homocitrate <=> H2O + Acetyl-CoA + 2-Oxoglutarate
  acetyl-CoA:2-oxoglutarate C-acetyltransferase (thioester-hydrolysing, carboxymethyl forming), rxn00202; EC 2.3.3.14, 4.1.3.21; dG'0 8.3 +/- 0.7 kcal/mol (eQuilibrator); KEGG R00271; MetaCyc HOMOCITRATE-SYNTHASE-RXN; BiGG HCITS, HCITSm, HCITSn, LYS20_1, LYS20_2, LYS21; Rhea 12929, 12930, 12931, 12932; also called (CoA-acetylating); (thioester-hydrolysing, carboxymethyl forming); 2-Hydroxybutane-1,2,4-tricarboxylate 2-oxoglutarate-lyase; 2-hydroxybutane-1,2,4-tricarboxylate 2-oxoglutarate-lyase (CoA-acetylating)
CoA + H+ + Homocitrate <=> H2O + Acetyl-CoA + 2-Oxoglutarate
  Homocitrate synthase, mitochondrial isozyme, rxn30154; EC 2.3.3.14, 4.1.3.21; dG'0 8.3 +/- 0.7 kcal/mol (eQuilibrator); KEGG R00271; MetaCyc HOMOCITRATE-SYNTHASE-RXN; BiGG HCITS, HCITSm, HCITSn, LYS20_1, LYS20_2, LYS21; Rhea 12929, 12930, 12931, 12932; also called (CoA-acetylating); (thioester-hydrolysing, carboxymethyl forming); 2-Hydroxybutane-1,2,4-tricarboxylate 2-oxoglutarate-lyase; 2-hydroxybutane-1,2,4-tricarboxylate 2-oxoglutarate-lyase (CoA-acetylating); obsolete duplicate of rxn00202, rxn30391
H2O + Acetyl-CoA + 2-Oxoglutarate <=> CoA + H+ + Homocitrate
  homocitrate synthase, rxn30391; EC 2.3.3.14, 4.1.3.21; dG'0 -8.3 +/- 0.7 kcal/mol (eQuilibrator); KEGG R00271; MetaCyc HOMOCITRATE-SYNTHASE-RXN; BiGG HCITS, HCITSm, HCITSn, LYS20_1, LYS20_2, LYS21; Rhea 12929, 12930, 12931, 12932; also called (CoA-acetylating); (thioester-hydrolysing, carboxymethyl forming); 2-Hydroxybutane-1,2,4-tricarboxylate 2-oxoglutarate-lyase; 2-hydroxybutane-1,2,4-tricarboxylate 2-oxoglutarate-lyase (CoA-acetylating); obsolete duplicate of rxn00202, rxn30154
Phosphate + Sulfoacetaldehyde => Sulfite + Acetylphosphate
  acetyl-phosphate:sulfite S-acetyltransferase (acyl-phosphate hydrolysing, 2-oxoethyl-forming), rxn03923; EC 2.3.3.15; KEGG R05651; MetaCyc RXN-2364; Rhea 24204, 24205, 24206, 24207; also called Xsc; acetyl-phosphate:sulfite S-acetyltransferase (acyl-phosphate; hydrolysing, 2-oxoethyl-forming); sulfoacetaldehyde acetyltransferase
Phosphate + Sulfoacetaldehyde => Sulfite + Acetylphosphate
  acetyl-phosphate:sulfite S-acetyltransferase (acyl-phosphate, rxn32066; EC 2.3.3.15; KEGG R05651; MetaCyc RXN-2364; Rhea 24204, 24205, 24206, 24207; also called Xsc; acetyl-phosphate:sulfite S-acetyltransferase (acyl-phosphate hydrolysing, 2-oxoethyl-forming); hydrolysing, 2-oxoethyl-forming); sulfoacetaldehyde acetyltransferase; obsolete duplicate of rxn03923, rxn32070, rxn32073
Phosphate + Sulfoacetaldehyde => Sulfite + Acetylphosphate
  acetyl-phosphate:sulfite S-acetyltransferase (acyl-phosphate, rxn32070; EC 2.3.3.15; KEGG R05651; MetaCyc RXN-2364; Rhea 24204, 24205, 24206, 24207; also called Xsc; acetyl-phosphate:sulfite S-acetyltransferase (acyl-phosphate hydrolysing, 2-oxoethyl-forming); hydrolysing, 2-oxoethyl-forming); sulfoacetaldehyde acetyltransferase; obsolete duplicate of rxn03923, rxn32066, rxn32073
Phosphate + Sulfoacetaldehyde => Sulfite + Acetylphosphate
  acetyl-phosphate:sulfite S-acetyltransferase (acyl-phosphate, rxn32073; EC 2.3.3.15; KEGG R05651; MetaCyc RXN-2364; Rhea 24204, 24205, 24206, 24207; also called Xsc; acetyl-phosphate:sulfite S-acetyltransferase (acyl-phosphate hydrolysing, 2-oxoethyl-forming); hydrolysing, 2-oxoethyl-forming); sulfoacetaldehyde acetyltransferase; obsolete duplicate of rxn03923, rxn32066, rxn32070
H2O + Acetyl-CoA + (Hydroxyphosphinyl)pyruvate <=> CoA + H+ + 2-Phosphinomethylmalate
  acetyl-CoA:phosphinopyruvate C-acetyltransferase (thioester-hydrolysing, carboxymethyl forming), rxn13965; EC 2.3.3.18; KEGG R08870; MetaCyc RXN-10829; Rhea 26068, 26069, 26070, 26071; also called acetyl-CoA:phosphinopyruvate C-acetyltransferase(thioester-hydrolysing, carboxymethyl forming)
H2O + Acetyl-CoA + 3-Phosphonopyruvate => CoA + H+ + (R)-2-(phosphomethyl)malate
  unnamed reaction, rxn48545; EC 2.3.3.19; MetaCyc RXN-15074
H2O + 2 ACYL-COA <=> 2 CoA + H+ + CPD-19853
  unnamed reaction, rxn41112; EC 2.3.3.20; MetaCyc RXN-18555; not balanced as written (MI:C:1/H:2)